Caption: Mechanism of different drugs for healthspan improvement. A Neuronal inhibition-based health improvements. Ethosuximide and aripiprazole downregulate neuronal function and neurotransmitter-related pathways. B Neuron regulation-mediated health improvements. Reserpine and mianserin require neurotransmitter pathways to provide health benefits. C Regulation of other tissues. Acetylsalicylic acid does not directly affect neurons but regulates muscle and germline function. Black arrows denote activation (up) and inactivation (down). The black question mark denotes no specific direction of neuronal modulation. The three types of dashed lines depict the different types of cellular, molecular, and tissue cross talk that are activated by drug treatment
Paper: Unlocking neuronal health: leveraging C. elegans for drug repurposing studies. Spoorthy Gowda, et al. Cell Commun Signal. 2026;24(NA). PMC12892455, F4
Pathway figure: Different drugs for healthspan improvement
